Proteostasis network and ALS
Protein Homeostasis in Amyotrophic Lateral Sclerosis: Therapeutic Opportunities?. Christopher P. Webster, et al. Front Mol Neurosci. 2017;10:123. PMC5411428, F1

The proteostasis network and ALS. Protein folding occurs co-translationally at the ribosome with the aid of molecular chaperones, including Hsp70. Correct folding is essential for protein function. Protein folding and refolding continues in the cytosol and the endoplasmic reticulum (ER) lumen. Chronic misfolding in the cytosol leads to targeting of misfolded substrates to the ubiquitin proteasome system (UPS). Poly-ubiquitin chains target substrates for degradation by the proteasome. Overwhelming of the UPS can lead to poly-ubiquitinated aggregate formation, which are cleared by the autophagosome–lysosome pathway. Chronic misfolding in the ER leads to the induction of ER stress and activation of the unfolded protein response (UPR). The UPR leads to altered gene transcription, upregulating ER associated degradation (ERAD) and autophagy. The proteostasis network seeks to restore protein homeostasis, but failure of the pathway leads to the aggregation of potentially toxic species. Disruption of the proteostasis network is prevalent in the pathogenesis of ALS. A large number of ALS-associated genes (indicated in red) directly or indirectly regulate the proteostasis network. In addition, some ALS-associated proteins such as FUS, TDP-43, and SOD1 are also substrates of these pathways. For further details please refer to the main text.

Text mining of the figure suggests these Homo sapiens genes: SOD1, VAPB, XBP1, ATF4, ATF6, VCP, FUS, C9orf72, TMEM106B, CHMP2B, FIG4, TBK1
